Pathway: isopentenyl diphosphate biosynthesis via DXP pathway
Organism: Pseudomonas syringae pv. syringae (strain B728a)

Class: Isoprenoid biosynthesis

Sub-pathway: isopentenyl diphosphate from 1-deoxy-D-xylulose 5-phosphate
Step 1 of 6: 1-deoxy-D-xylulose 5-phosphate reductoisomerase, gene dxr (Psyr_1349), UniProt Q4ZWS2, EC 1.1.1.267
  1-deoxy-D-xylulose 5-phosphate + NADPH + H(+) => 2-C-methyl-D-erythritol 4-phosphate + NADP(+) [RHEA:13717]
  Cofactors: Mg(2+), Mn(2+)
  Evidence for the pathway: by sequence model
Step 2 of 6: 2-C-methyl-D-erythritol 4-phosphate cytidylyltransferase, gene ispD (Psyr_1365), UniProt Q4ZWQ6, EC 2.7.7.60
  2-C-methyl-D-erythritol 4-phosphate + CTP + H(+) = 4-CDP-2-C-methyl-D-erythritol + diphosphate [RHEA:13429]
  Function: Catalyzes the formation of 4-diphosphocytidyl-2-C-methyl-D-erythritol from CTP and 2-C-methyl-D-erythritol 4-phosphate (MEP).
  Evidence for the pathway: by sequence model
Step 3 of 6: 4-diphosphocytidyl-2-C-methyl-D-erythritol kinase, gene ispE (Psyr_0945), UniProt Q4ZXX1, EC 2.7.1.148
  4-CDP-2-C-methyl-D-erythritol + ATP = 4-CDP-2-C-methyl-D-erythritol 2-phosphate + ADP + H(+) [RHEA:18437]
  Function: Catalyzes the phosphorylation of the position 2 hydroxy group of 4-diphosphocytidyl-2C-methyl-D-erythritol.
  Evidence for the pathway: by sequence model
Step 4 of 6: 2-C-methyl-D-erythritol 2,4-cyclodiphosphate synthase, gene ispF (Psyr_1369), UniProt Q4ZWQ2, EC 4.6.1.12
  4-CDP-2-C-methyl-D-erythritol 2-phosphate = 2-C-methyl-D-erythritol 2,4-cyclic diphosphate + CMP [RHEA:23864]
  Cofactors: a divalent metal cation
  Evidence for the pathway: by sequence model
Step 5 of 6: 4-hydroxy-3-methylbut-2-en-1-yl diphosphate synthase (flavodoxin), gene ispG (Psyr_1248), UniProt Q4ZX23, EC 1.17.7.3
  (2E)-4-hydroxy-3-methylbut-2-enyl diphosphate + oxidized [flavodoxin] + H2O + 2 H(+) = 2-C-methyl-D-erythritol 2,4-cyclic diphosphate + reduced [flavodoxin] [RHEA:43604]
  Cofactors: [4Fe-4S] cluster
  Function: Converts 2C-methyl-D-erythritol 2,4-cyclodiphosphate (ME-2,4cPP) into 1-hydroxy-2-methyl-2-(E)-butenyl 4-diphosphate.
  Evidence for the pathway: by sequence model
Step 6 of 6: 4-hydroxy-3-methylbut-2-enyl diphosphate reductase, gene ispH (Psyr_0713), UniProt Q4ZYJ1, EC 1.17.7.4
  isopentenyl diphosphate + 2 oxidized [2Fe-2S]-[ferredoxin] + H2O = (2E)-4-hydroxy-3-methylbut-2-enyl diphosphate + 2 reduced [2Fe-2S]-[ferredoxin] + 2 H(+) [RHEA:24488]
  dimethylallyl diphosphate + 2 oxidized [2Fe-2S]-[ferredoxin] + H2O = (2E)-4-hydroxy-3-methylbut-2-enyl diphosphate + 2 reduced [2Fe-2S]-[ferredoxin] + 2 H(+) [RHEA:24825]
  Cofactors: [4Fe-4S] cluster
  Function: Catalyzes the conversion of 1-hydroxy-2-methyl-2-(E)-butenyl 4-diphosphate (HMBPP) into a mixture of isopentenyl diphosphate (IPP) and dimethylallyl diphosphate (DMAPP). Acts in the terminal step of the DOXP/MEP pathway for isoprenoid precursor biosynthesis.
  Evidence for the pathway: by sequence model
